# Lymphocyte antigen 96 (LY96, UniProt Q9Y6Y9)

Organism: Homo sapiens

## Regulation
LPS core activates (+) [Toll-like receptor 4:Lymphocyte antigen 96]
Monocyte differentiation antigen CD14 activates (+) [Toll-like receptor 4:Lymphocyte antigen 96]
[Toll-like receptor 4:Lymphocyte antigen 96] activates (+) [Toll/interleukin-1 receptor domain-containing adapter protein:Toll-interacting protein]

## Function
Binds bacterial lipopolysaccharide (LPS) (PubMed:17803912, PubMed:17569869). Cooperates with TLR4 in the innate immune response to bacterial lipopolysaccharide (LPS), and with TLR2 in the response to cell wall components from Gram-positive and Gram-negative bacteria (PubMed:11160242, PubMed:11593030). Enhances TLR4-dependent activation of NF-kappa-B (PubMed:10359581). Cells expressing both LY96 and TLR4, but not TLR4 alone, respond to LPS (PubMed:10359581).